SO1578 regulon
Shewanella baltica OS155, RegPrecise 3

Biological process: Glutathione metabolism
Regulator family: TetR
Regulator locus tag: Sbal_1395
Regulog: SO1578 - Shewanellaceae
Regulator type: Transcription factor
Regulation mode: repressor
Size: 3 genes in 2 operons
Method: comparative genomics reconstruction; positions are relative to the first gene's start codon

Regulated operons:
- SO1578. Sites: TTAACGGAACGATCGGTTAG at -157 (score 6.6); ATATCTAAACGATCAGTCAA at -122 (score 5). Genes: SO1578 (Sbal_1395): Transcriptional regulator, TetR family.
- SO1577-SO1576. Sites: TTGACTGATCGTTTAGATAT at -110 (score 5); CTAACCGATCGTTCCGTTAA at -75 (score 6.6). Genes: SO1577 (Sbal_1394): Glutathione S-transferase (EC 2.5.1.18); SO1576 (Sbal_1393): Glutathione S-transferase (EC 2.5.1.18).
